Relations of Homo sapiens CACNA1S in HumanCyc, through Pathway Commons
The pairs below are inferred automatically from reactions and complexes. Any citations are for those, not for the pair itself.

CACNA1S catalyses a step that follows the step catalysed by SLC24A1; SLC8A3.
CACNA1S catalyses a step that precedes the step catalysed by SLC24A1; SLC8A3.
CACNA1S controls transport of the chemical calcium(2+).